Drug: Enisamium iodide (INN)
KEGG drug D11249

## Properties
- Formula: C14H15N2O. I
- Exact mass: 354.0229
- Mol weight: 354.19

## Efficacy
- Antiviral

## Classification
- Anatomical Therapeutic Chemical (ATC) classification > J ANTIINFECTIVES FOR SYSTEMIC USE > J05 ANTIVIRALS FOR SYSTEMIC USE > J05A DIRECT ACTING ANTIVIRALS > J05AX Other antivirals > J05AX17 Enisamium iodide

## Comment
- ATC code: J05AX17

## Cross-references
- CAS: 201349-37-3
- PubChem: 384585227
